Respiratory chain complex I (intermediate I/200kD and III/250kD), mitochondrial
Homo sapiens, CORUM

Complex I is the first multiprotein complex of the OXPHOS system and participates in the formation of a proton gradient across the inner mitochondrial membrane coupled to transfer of electrons from NADH to ubiquinone.Intermediate I and III show the same components (therefore annotated as one entry only) but different molecular weights.

Synonyms: NADH:ubiquinone oxidoreductase (EC 1.6.5.3) subcomplex I and III
Functions: mitochondrial inner membrane; oxidative phosphorylation; aerobic respiration; respiratory electron transport chain; protein-containing complex assembly; proton transmembrane transport
Cell line: primary skin fibroblasts; muscle mitochondria from patients
Purification: far western blotting; blue native page
Reference: PMID 12941961

Subunits (3):
- NDUFA9 (NADH:ubiquinone oxidoreductase subunit A9): NADH dehydrogenase [ubiquinone] 1 alpha subcomplex subunit 9, mitochondrial
- NDUFS2 (NADH:ubiquinone oxidoreductase core subunit S2): NADH dehydrogenase [ubiquinone] iron-sulfur protein 2, mitochondrial
- NDUFS3 (NADH:ubiquinone oxidoreductase core subunit S3): NADH dehydrogenase [ubiquinone] iron-sulfur protein 3, mitochondrial
